MNXR116932: S-[(Z)-N-hydroxy(phenyl)acetimidoyl]-L-glutathione gamma-glutamylhydrolase

Reaction: (Z)-1-(glycyl-L-cystein-S-yl)-2-phenylacetohydroximate (MNXM12635) + L-glutamate (MNXM741173) = (Z)-1-(glutathione-S-yl)-2-phenylacetohydroximate (MNXM12636) + H2O (WATER)
Mass and charge balanced.
EC numbers: 3.4.19.16 (glucosinolate gamma-glutamyl hydrolase)

The same reaction in each source database:
- KEGG R11795 (S-[(Z)-N-hydroxy(phenyl)acetimidoyl]-L-glutathione gamma-glutamylhydrolase): S-[(Z)-N-Hydroxy(phenyl)acetimidoyl]-L-glutathione + H2O <=> (Z)-1-(L-Cysteinylglycine-S-yl)-N-hydroxy-2-phenylethane-1-imine + L-Glutamate
- MetaCyc RXN-11428: (Z)-1-(glutathion-S-yl)-N-hydroxy-2-phenylethan-1-imine + H2O => (Z)-1-(L-cysteinyglycin-S-yl)-N-hydroxy-2-phenylethan-1-imine + L-glutamate
- Rhea 52760: (Z)-1-(glutathione-S-yl)-2-phenylacetohydroximate + H2O = (Z)-1-(glycyl-L-cystein-S-yl)-2-phenylacetohydroximate + L-glutamate
- ModelSEED rxn21817 (RXN-11428.c): H2O + S-[(Z)-Phenylacetohydroximoyl]-L-glutathione = L-Glutamate + N-[(S-(Z)-phenylacetohydroximoyl)-L-cysteinyl]glycine
